CP 105696
Cavia, Comparative Toxicogenomics Database, MeSH C089698

CP 105696 results in decreased activity of protein:
- PTGR1 (PMID 23611293)

Effects on cell and tissue processes:
- CP 105696 inhibits the reaction [12-Hydroxy-5,8,10,14-eicosatetraenoic Acid results in increased neutrophil extravasation], in Skin (PMID 7714764)
- CP 105696 inhibits the reaction [Arachidonic Acid results in increased neutrophil extravasation], in Skin (PMID 7714764)
- CP 105696 inhibits the reaction [PTGR1 protein results in increased neutrophil extravasation], in Skin (PMID 7714764)
